# PLB3, Plb3p (Saccharomyces cerevisiae S288c)

Lipid-related gene in the LIPID MAPS Proteome Database (LMP007298). Gene ID 854151. UniProt Q08108.

Synonyms: -
EC Number: 3.1.1.5
Catalytic Activity: 2-lysophosphatidylcholine + H(2)O = glycerophosphocholine + a carboxylate.
Function: Sequentially removes both fatty acyl groups from diacylglycerophospholipids and therefore has both phospholipase A and lysophospholipase activities. Substrate preference is phosphatidylserine > phosphatidylinositol. Does not cleave phosphatidylcholine, phosphatidylethanolamine, phosphatidic acid and phosphatidylinositol-bisphosphate
Function: Sequentially removes both fatty acyl groups from diacylglycerophospholipids and therefore has both phospholipase A and lysophospholipase activities. Substrate preference is phosphatidylserine > phosphatidylinositol. Does not cleave phosphatidylcholine, phosphatidylethanolamine, phosphatidic acid and phosphatidylinositol-bisphosphate. {ECO:0000269 PubMed:10497163}.
Similarity: Belongs to the lysophospholipase family
Similarity: Belongs to the lysophospholipase family. {ECO:0000305}.
Similarity: Contains 1 PLA2c domain. {ECO:0000255 PROSITE- ProRule:PRU00555}.
Subcellular Location: Cell membrane {ECO:0000305}; Lipid-anchor, GPI-anchor {ECO:0000305}.
Subcellular Location: Cell membrane ; Lipid-anchor, GPI-anchor .
KEGG pathways: Glycerophospholipid metabolism
GO function: lysophospholipase activity (IMP)
GO process: phosphatidylinositol metabolic process (IDA); phosphatidylserine catabolic process (IDA)
GO component: anchored component of membrane (IEA); extracellular region (IDA); plasma membrane (ISS)
Domains: Acyl transferase/acyl hydrolase/lysophospholipase; Lysophospholipase, catalytic domain